Organism: Mus musculus

Ligands in cell-cell communication lists:
- Notch1 (Neurogenic locus notch homolog protein 1): listed by Baccin 2020, OmniPath ligrecextra; most lists have ligand and receptor the other way round; membrane ligand; curators' verdict: not expressed; PMID 16713569, 11006133, 15358736
- Notch2 (Neurogenic locus notch homolog protein 2): listed by Baccin 2020, OmniPath ligrecextra; most lists have ligand and receptor the other way round; membrane ligand; curators' verdict: not expressed; PMID 16713569, 10958687
- Notch3 (Neurogenic locus notch homolog protein 3): listed by Baccin 2020, OmniPath ligrecextra; most lists have ligand and receptor the other way round; membrane ligand; curators' verdict: not expressed; PMID 16713569, 11006133

Receptor: Jag2
Protein name: Protein jagged-2